microRNA: hsa-miR-1256
Species: Homo sapiens
Database: miRTarBase
Content: experimentally tested microRNA to target interactions; genes are those of the organism named

Repressed targets with strong evidence (1):
- TRIM68 (tripartite motif containing 68): Luciferase reporter assay, qRT-PCR, Western blot (site CUCACUUCGCAGGUCACAUGCCU); PMID 22805767

Tested and not found to be a functional target (2):
- ICAM1 (intercellular adhesion molecule 1): Luciferase reporter assay; PMID 19949084
- SELE (selectin E): Luciferase reporter assay; PMID 19949084

Weak evidence from HITS-CLIP, PMID 19536157 (3):
- ELF5 (E74 like ETS transcription factor 5)
- MBTPS2 (membrane bound transcription factor peptidase, site 2)
- RPS9 (ribosomal protein S9)

Weak evidence from HITS-CLIP, PMID 23313552 (3):
SLC6A8, CNEP1R1, USP5

Weak evidence from HITS-CLIP, PMID 23824327 (6):
- RASSF6 (Ras association domain family member 6)
- ZNF581 (zinc finger protein 581)
- POU3F2 (POU class 3 homeobox 2)
- EID2B (EP300 interacting inhibitor of differentiation 2B)
- ZNF747 (zinc finger protein 747)
- PLEKHA2 (pleckstrin homology domain containing A2)

Weak evidence from HITS-CLIP, PMID 27418678 (1):
WNT2B

Weak evidence from HITS-CLIP, PMID 28735896 (1):
CHD5

Weak evidence from PAR-CLIP, PMID 20371350 (7):
- ARHGEF7 (Rho guanine nucleotide exchange factor 7)
- GALNT4 (polypeptide N-acetylgalactosaminyltransferase 4)
- MRTFB (myocardin related transcription factor B)
- OGT (O-linked N-acetylglucosamine (GlcNAc) transferase)
- OTUD4 (OTU deubiquitinase 4)
- POC1B-GALNT4 (POC1B-GALNT4 readthrough)
- ZIC5 (Zic family zinc finger 5)

Weak evidence from PAR-CLIP, PMID 21572407 (5):
CHMP2B, KLHL15, PABPC1, SCAMP2, SMARCE1

Weak evidence from PAR-CLIP, PMID 22012620 (3):
- ARGFX (arginine-fifty homeobox)
- SALL1 (spalt like transcription factor 1)
- TRIM71 (tripartite motif containing 71)

Weak evidence from PAR-CLIP, PMID 23446348 (3):
EMP1, SENP3, WASL

Weak evidence from PAR-CLIP, PMID 23592263 (4):
LATS2 MKNK2 RER1 SMG1

Weak evidence from PAR-CLIP, PMID 23708386 (1):
AREL1

Weak evidence from PAR-CLIP, PMID 24398324 (1):
NAPEPLD

Weak evidence from PAR-CLIP, PMID 26701625 (2):
LMNB2, STK4

Weak evidence from PAR-CLIP, PMID 27292025 (3):
CADPS2, RPL41, FFAR1
